Organism: Saccharomyces cerevisiae S288C
EC: 2.7.1.59
General function: Involved in ATP binding
Specific function: ATP + D-hexose = ADP + D-hexose 6-phosphate

## Pathways
Amino sugar and nucleotide sugar metabolism (PW002413); Starch and sucrose metabolism (PW002481); Amino sugar and nucleotide sugar metabolism (ec00520); Fructose and mannose metabolism (ec00051); Galactose metabolism (ec00052); Glycolysis / Gluconeogenesis (ec00010); Starch and sucrose metabolism (ec00500)

## Reactions
Adenosine triphosphate + D-Fructose => ADP + Beta-D-Fructose 6-phosphate
Adenosine triphosphate + D-Mannose => ADP + Mannose 6-phosphate

## Metabolites
D-Galactose; Adenosine triphosphate; Mannose 6-phosphate; D-Fructose; D-Mannose; ADP; Glucose 6-phosphate; Beta-D-Fructose 6-phosphate

## Gene Ontology
Function: transferase activity; transferase activity, transferring phosphorus-containing groups; binding; nucleoside binding; purine nucleoside binding; adenyl nucleotide binding; adenyl ribonucleotide binding; ATP binding; phosphotransferase activity, alcohol group as acceptor; catalytic activity
Process: metabolic process; primary metabolic process; carbohydrate metabolic process

## References
PMID 9169871, PMID 17322287

Protein: Putative hexokinase YLR446W (NGK1, YLR446W, UniProt Q06204)